Reaction: H(+) (MNXM1) + perakine (MNXM737694) + NADPH (MNXM738702) = NADP(+) (MNXM5) + raucaffrinoline (MNXM737771)
Mass and charge balanced.
Compounds:
- H(+) (MNXM1; mnx:PROTON), H, charge 1, SMILES [H+]
- perakine (MNXM737694; metacycM:CPDMETA-13651), C21H22N2O3, charge 0, SMILES CC(=O)O[C@@H]1C2[C@@H]3C[C@H]4C5=NC6=CC=CC=C6C51C[C@@H]2N4[C@@H](C)[C@@H]3C=O
- NADPH (MNXM738702; chebi:57783), C21H26N7O17P3, charge -4, SMILES NC(=O)C1=CN([C@@H]2O[C@H](COP(=O)([O-])OP(=O)([O-])OC[C@H]3O[C@@H](N4C=NC5=C4N=CN=C5N)[C@H](OP(=O)([O-])[O-])[C@@H]3O)[C@@H](O)[C@H]2O)C=CC1
- NADP(+) (MNXM5; chebi:58349), C21H25N7O17P3, charge -3, SMILES NC(=O)C1=CC=C[N+]([C@@H]2O[C@H](COP(=O)([O-])OP(=O)([O-])OC[C@H]3O[C@@H](N4C=NC5=C4N=CN=C5N)[C@H](OP(=O)([O-])[O-])[C@@H]3O)[C@@H](O)[C@H]2O)=C1
- raucaffrinoline (MNXM737771; metacycM:CPDMETA-13652), C21H24N2O3, charge 0, SMILES CC(=O)O[C@@H]1C2[C@@H]3C[C@H]4C5=NC6=CC=CC=C6C51C[C@@H]2N4[C@@H](C)[C@@H]3CO

The same reaction in each source database:
- MetaCyc: raucaffrinoline + NADP+ <= perakine + NADPH + H+

Names: perakine reductase
EC numbers: 1.1.1.317 (perakine reductase)
Source identifiers: MetaCyc RXN-12673
MetaNetX MNXR150634
